MNXR134103: beta-galactosidase

Reaction: beta-D-galactose + 3-methylphenol = 3-Methylphenyl-beta-D-galactopyranoside + H2O
Mass and charge balanced.
Compounds:
- beta-D-galactose (MNXM112; chebi:27667), C6H12O6, charge 0, SMILES OC[C@H]1O[C@@H](O)[C@H](O)[C@@H](O)[C@H]1O
- 3-methylphenol (MNXM2330; chebi:17231), C7H8O, charge 0, SMILES CC1=CC(O)=CC=C1
- 3-Methylphenyl-beta-D-galactopyranoside (MNXM166210; sabiorkM:24693), C13H18O6, charge 0, SMILES CC1=CC=C(O[C@@H]2O[C@H](CO)[C@H](O)[C@H](O)[C@H]2O)C=C1
- H2O (WATER; mnx:WATER), H2O, charge 0, SMILES [H]O[H]
EC numbers: 3.2.1.23 (beta-galactosidase)

The same reaction in each source database:
- SABIO-RK 9906: H2O + 3-Methylphenyl-beta-D-galactopyranoside = beta-D-Galactose + 3-Cresol
